MNXR181913: aldehyde dehydrogenase [NAD(P)+]

Reaction: (11E,13E)-icosa-11,13-dienoate (MNXM40793) + NADPH (MNXM738702) = NADP(+) (MNXM5) + levopimaradienal (MNXM734867) + H2O (WATER)
Not balanced or not checked.
EC numbers: 1.2.1.5 (aldehyde dehydrogenase [NAD(P)(+)])

The same reaction in each source database:
- ModelSEED rxn36603 (aldehyde dehydrogenase [NAD(P)+]; ALDEHYDE-DEHYDROGENASE-NADORNOP+-RXN.c.metaexp.CPD-8707_CPD-9842_NADP_NADPH; ALDH; aldehyde:NAD(P)+ oxidoreductase): H2O + NADP + 4 H+ + levopimaradienal = NADPH + 11E, 13E-eicosadienoate
